MNXR195546: reaction in the MetaNetX namespace

Reaction: protoporphyrin IX + 3 menaquinol-8 = 3 menaquinone-8 + protoporphyrinogen IX
Mass and charge balanced.
Compounds:
- protoporphyrin IX (MNXM1364476; chebi:57306), C34H32N4O4, charge -2, SMILES C=CC1=C(C)C2=N/C1=C\C1=C(C)C(CCC(=O)[O-])=C(/C=C3\N=C(/C=C4\N/C(=C\2)C(C=C)=C4C)C(C)=C3CCC(=O)[O-])N1
- menaquinol-8 (MNXM1368770; chebi:61684), C51H74O2, charge 0, SMILES CC(C)=CCC/C(C)=C/CC/C(C)=C/CC/C(C)=C/CC/C(C)=C/CC/C(C)=C/CC/C(C)=C/CC/C(C)=C/CC1=C(C)C(O)=C2C=CC=CC2=C1O
- menaquinone-8 (MNXM1370054; chebi:44027), C51H72O2, charge 0, SMILES CC(C)=CCC/C(C)=C/CC/C(C)=C/CC/C(C)=C/CC/C(C)=C/CC/C(C)=C/CC/C(C)=C/CC/C(C)=C/CC1=C(C)C(=O)C2=C(C=CC=C2)C1=O
- protoporphyrinogen IX (MNXM351; chebi:57307), C34H38N4O4, charge -2, SMILES C=CC1=C2CC3=C(C)C(C=C)=C(CC4=C(C)C(CCC(=O)[O-])=C(CC5=C(CCC(=O)[O-])C(C)=C(CC(=C1C)N2)N5)N4)N3

The same reaction in each source database:
- Rhea 30575: protoporphyrinogen IX + 3 menaquinone-8 = protoporphyrin IX + 3 menaquinol-8
